Reaction: H2O + 3'-L-Valyl-gemcitabine <-> L-Valine + Gemcitabine (SABIO-RK)

Sus scrofa: carboxylesterase (EC 3.1.1.1), Q29550. Source: Nucleoside ester prodrug substrate specificity of liver carboxylesterase (PMID 16223870).
  3'-L-Valyl-gemcitabine + H2O => Gemcitabine + L-Valine; tissue liver; pH 7.4, 37 °C; concentration(3'-L-Valyl-gemcitabine) 7.8e-05 to 0.005 M, kcat 0.1217 ± 0.005 s^-1, concentration(unknown compound) 0.00275 mg/ml, Km(3'-L-Valyl-gemcitabine) 0.0009 ± 0.00011 M, kcat/Km(3'-L-Valyl-gemcitabine) 135 M^-1 s^-1, Vmax 5.833e-06 ± 1.667e-07 mol s^-1 g^-1